Reaction: NADH (MNXM10) + ACTN (MNXM1137655) + H(+) (MNXM1) = (R,R)-butane-2,3-diol (MNXM2757) + NAD(+) (MNXM8)
Mass and charge balanced.
Compounds:
- NADH (MNXM10; chebi:57945), C21H27N7O14P2, charge -2, SMILES NC(=O)C1=CN([C@@H]2O[C@H](COP(=O)([O-])OP(=O)([O-])OC[C@H]3O[C@@H](N4C=NC5=C4N=CN=C5N)[C@H](O)[C@@H]3O)[C@@H](O)[C@H]2O)C=CC1
- ACTN (MNXM1137655; seedM:cpd00361), C4H8O2, charge 0, SMILES CC(=O)[C@H](C)O
- H(+) (MNXM1; mnx:PROTON), H, charge 1, SMILES [H+]
- (R,R)-butane-2,3-diol (MNXM2757; chebi:16982), C4H10O2, charge 0, SMILES C[C@@H](O)[C@@H](C)O
- NAD(+) (MNXM8; chebi:57540), C21H26N7O14P2, charge -1, SMILES NC(=O)C1=CC=C[N+]([C@@H]2O[C@H](COP(=O)([O-])OP(=O)([O-])OC[C@H]3O[C@@H](N4C=NC5=C4N=CN=C5N)[C@H](O)[C@@H]3O)[C@@H](O)[C@H]2O)=C1

The same reaction in each source database:
- ModelSEED: NAD + BDOH = NADH + H+ + ACTN

Names: (R,R)-Butane-2,3-diol:NAD+ oxidoreductase; (R)-2,3-butanediol dehydrogenase; (R)-diacetyl reductase; (R,R)-butane-2,3-diol:NAD+ oxidoreductase; (R,R)-butanediol dehydrogenase; 1-amino-2-propanol dehydrogenase; 1-amino-2-propanol oxidoreductase; 2,3-butanediol dehydrogenase; D-(-)-butanediol dehydrogenase; D-1-amino-2-propanol dehydrogenase; D-1-amino-2-propanol:NAD+ oxidoreductase; D-aminopropanol dehydrogenase; D-butanediol dehydrogenase; R02946; aminopropanol oxidoreductase; butylene glycol dehydrogenase; butyleneglycol dehydrogenase; diacetyl (acetoin) reductase
EC numbers: 1.1.1.4 ((R,R)-butanediol dehydrogenase)
Source identifiers: ModelSEED rxn02112
MetaNetX MNXR134334
